Organism: Homo sapiens

Regulation collected from pathway and interaction resources:
1. TP73 (Tumor protein p73) regulates transcription of [this gene product] [HTRIdb; PMID 21245298]

Intercellular roles and location: ecm, ecm regulator, extracellular, intracellular, ligand, receptor, secreted, secreted enzyme, secreted peptidase

Target: ADAMTS3
Identifier: O15072
Protein name: A disintegrin and metalloproteinase with thrombospondin motifs 3